Escherichia_coli_MG1655_HMOs (BioModels MODEL2405300001): Dioxin degradation
Organism: Escherichia coli
2 reactions and 4 genes.
The model assigns no subsystems; reactions are grouped by the KEGG pathway of their KEGG reaction, so a group may be only a fragment of its pathway.

reaction | equation | compartment | EC | gene rule | PMID
HOPNTAL: 4-hydroxy-2-oxopentanoate aldolase | 4-Hydroxy-2-oxopentanoate -> Acetaldehyde + Pyruvate | cytosol | 4.1.2.n4, 4.1.3.39 | NP_414886.1 | -
ACALD: Acetaldehyde dehydrogenase (acetylating) | Acetaldehyde + Coenzyme A + Nicotinamide adenine dinucleotide <-> Acetyl-CoA + H+ + Nicotinamide adenine dinucleotide - reduced | cytosol | 1.2.1.10 | NP_414885.1 or NP_415757.1 or NP_416950.1 | -